Subunit: FGFR2
Organism: Homo sapiens

Complexes listed under this subunit:
- FGF10, FGFR2 [PDB; PDB:1nun]
- FGFR2 x2, FGF8 x2 [PDB; PDB:2fdb]
- FGFR2 x2 [PDB; PDB:2q0b, PDB:2pzr, PDB:4j97, PDB:8swe, PDB:2pz5, PDB:6v6q, PDB:8stg, PDB:3ri1]